Flowchart of Mendelian randomization in the study
Causal Effects of Inflammatory Cytokines on Bipolar Disorder: A Bidirectional Two‐Sample Mendelian Randomization Study. Ying Cheng, et al. Brain Behav. 2025 Sep;15(9). PMC12415264, F1

The flowchart of Mendelian randomization in the study. Assumption 1: Genetic variations are strongly associated with the exposure; Assumption 2: Genetic variations are not related to confounding factors from the exposure–outcome; Assumption 3: Genetic variations affect outcomes only through the selected exposure and not through any other pathway. SNPs, single nucleotide polymorphisms; MR, Mendelian randomization; MR‐PRESSO, Mendelian randomization pleiotropy residual sum and outlier
